Curated chemical-gene interactions, Comparative Toxicogenomics Database (part 22 of 27)
Organism: Mus musculus

- [the compound deficiency co-treated with Choline deficiency co-treated with Folic Acid deficiency] results in increased expression of SNAI1 mRNA (PMID 20938992)
- [the compound deficiency co-treated with Choline deficiency co-treated with Folic Acid deficiency] results in decreased methylation of SNAP29 gene (PMID 20938992)
- [the compound deficiency co-treated with Choline deficiency co-treated with Folic Acid deficiency] results in decreased methylation of SNAPC3 gene (PMID 20938992)
- [the compound deficiency co-treated with Choline deficiency co-treated with Folic Acid deficiency] results in increased methylation of SNCB gene (PMID 20938992)
- [the compound deficiency co-treated with Choline deficiency co-treated with Folic Acid deficiency] results in increased methylation of SNED1 gene (PMID 20938992)
- [the compound deficiency co-treated with Choline deficiency co-treated with Folic Acid deficiency] results in increased expression of SNN mRNA (PMID 20938992)
- [the compound deficiency co-treated with Choline deficiency co-treated with Folic Acid deficiency] results in decreased methylation of SNRPB gene (PMID 20938992)
- [the compound deficiency co-treated with Choline deficiency co-treated with Folic Acid deficiency] results in decreased methylation of SNRPG gene (PMID 20938992)
- [the compound deficiency co-treated with Choline deficiency co-treated with Folic Acid deficiency] results in increased methylation of SNU13 gene (PMID 20938992)
- [the compound deficiency co-treated with Choline deficiency co-treated with Folic Acid deficiency] results in decreased methylation of SNW1 gene (PMID 20938992)
- [the compound deficiency co-treated with Choline deficiency co-treated with Folic Acid deficiency] results in increased methylation of SNX19 gene (PMID 20938992)
- [the compound deficiency co-treated with Choline deficiency co-treated with Folic Acid deficiency] results in decreased methylation of SNX22 gene (PMID 20938992)
- [the compound deficiency co-treated with Choline deficiency co-treated with Folic Acid deficiency] results in decreased methylation of and results in increased expression of SNX8 (PMID 20938992)
- [the compound deficiency co-treated with Choline deficiency co-treated with Folic Acid deficiency] results in decreased methylation of SNX8 gene (PMID 20938992)
- [the compound deficiency co-treated with Choline deficiency co-treated with Folic Acid deficiency] results in decreased expression of SNX9 mRNA (PMID 20938992)
- [the compound deficiency co-treated with Choline deficiency co-treated with Folic Acid deficiency] results in increased expression of SOAT1 mRNA (PMID 20938992)
- [the compound deficiency co-treated with Choline deficiency co-treated with Folic Acid deficiency] results in decreased methylation of SOBP gene (PMID 20938992)
- [the compound deficiency co-treated with Choline deficiency co-treated with Folic Acid deficiency] results in decreased expression of SOCS1 protein (PMID 20548288)
- [the compound deficiency co-treated with Choline deficiency co-treated with Folic Acid deficiency] results in decreased methylation of SOCS1 gene (PMID 20938992)
- [the compound co-treated with Choline co-treated with Folic Acid co-treated with Betaine co-treated with Vitamin B 12 co-treated with Zinc] results in decreased expression of SOCS2 mRNA (PMID 33549593)
- [the compound deficiency co-treated with Choline deficiency co-treated with Folic Acid deficiency] results in decreased methylation of and results in increased expression of SOCS2 (PMID 20938992)
- [the compound deficiency co-treated with Choline deficiency co-treated with Folic Acid deficiency] results in decreased methylation of SOCS2 gene (PMID 20938992)
- [the compound deficiency co-treated with Choline deficiency co-treated with Folic Acid deficiency] results in increased expression of SOCS2 mRNA (PMID 20938992)
- [the compound deficiency co-treated with Choline deficiency] results in increased expression of SOCS3 mRNA (PMID 25712622)
- Quercetin inhibits the reaction [[the compound deficiency co-treated with Choline deficiency] results in increased expression of SOCS3 mRNA] (PMID 25712622)
- [the compound deficiency co-treated with Choline deficiency co-treated with Folic Acid deficiency] results in increased methylation of SOCS6 gene (PMID 20938992)
- Bezafibrate inhibits the reaction [[Choline deficiency co-treated with the compound deficiency] results in decreased expression of SOD1 mRNA] (PMID 18513333)
- [Choline deficiency co-treated with the compound deficiency] results in decreased expression of SOD1 mRNA (PMID 18513333)
- [the compound deficiency co-treated with Choline deficiency] results in decreased expression of SOD1 mRNA (PMID 29097836)
- Pioglitazone inhibits the reaction [[Choline deficiency co-treated with the compound deficiency] results in decreased expression of SOD1 mRNA] (PMID 18513333)
- caryophyllene inhibits the reaction [[the compound deficiency co-treated with Choline deficiency] results in decreased expression of SOD2 mRNA] (PMID 29097836)
- [the compound deficiency co-treated with Choline deficiency] results in decreased expression of SOD2 mRNA (PMID 29097836)
- [the compound deficiency co-treated with Choline deficiency co-treated with Folic Acid deficiency] results in decreased methylation of SORBS3 gene (PMID 20938992)
- [the compound deficiency co-treated with Choline deficiency co-treated with Folic Acid deficiency] results in increased methylation of SORCS2 gene (PMID 20938992)
- [the compound deficiency co-treated with Choline deficiency co-treated with Folic Acid deficiency] results in decreased methylation of SORCS3 gene (PMID 20938992)
- [the compound deficiency co-treated with Choline deficiency co-treated with Folic Acid deficiency] results in increased expression of SOWAHB mRNA (PMID 20938992)
- [the compound deficiency co-treated with Choline deficiency co-treated with Folic Acid deficiency] results in decreased methylation of SOX1 gene (PMID 20938992)
- [the compound deficiency co-treated with Choline deficiency co-treated with Folic Acid deficiency] results in increased methylation of SOX11 gene (PMID 20938992)
- [the compound deficiency co-treated with Choline deficiency co-treated with Folic Acid deficiency] results in increased methylation of SOX12 gene (PMID 20938992)
- [the compound deficiency co-treated with Choline deficiency co-treated with Folic Acid deficiency] results in increased methylation of SOX18 gene (PMID 20938992)
- [the compound deficiency co-treated with Choline deficiency co-treated with Folic Acid deficiency] results in increased methylation of SOX3 gene (PMID 20938992)
- [the compound deficiency co-treated with Choline deficiency co-treated with Folic Acid deficiency] results in decreased methylation of and results in increased expression of SOX4 (PMID 20938992)
- [the compound deficiency co-treated with Choline deficiency co-treated with Folic Acid deficiency] results in decreased methylation of SOX4 gene (PMID 20938992)
- [the compound deficiency co-treated with Choline deficiency co-treated with Folic Acid deficiency] results in increased expression of SOX4 mRNA (PMID 20938992)
- [the compound deficiency co-treated with Choline deficiency co-treated with Folic Acid deficiency] results in decreased expression of SOX6 mRNA (PMID 20938992)
- [the compound deficiency co-treated with Choline deficiency co-treated with Folic Acid deficiency] results in decreased methylation of and results in increased expression of SOX9 (PMID 20938992)
- [the compound deficiency co-treated with Choline deficiency co-treated with Folic Acid deficiency] results in decreased methylation of SOX9 gene (PMID 20938992)
- [the compound deficiency co-treated with Choline deficiency co-treated with Folic Acid deficiency] results in increased expression of SOX9 mRNA (PMID 20938992)
- [the compound deficiency co-treated with Choline deficiency co-treated with Folic Acid deficiency] results in decreased methylation of SP1 gene (PMID 20938992)
- [the compound deficiency co-treated with Choline deficiency co-treated with Folic Acid deficiency] results in decreased methylation of SP8 gene (PMID 20938992)
- [the compound deficiency co-treated with Choline deficiency co-treated with Folic Acid deficiency] results in increased expression of SPACA1 mRNA (PMID 20938992)
- [the compound deficiency co-treated with Choline deficiency co-treated with Folic Acid deficiency] results in increased methylation of SPACA6 gene (PMID 20938992)
- [the compound deficiency co-treated with Choline deficiency co-treated with Folic Acid deficiency] results in decreased methylation of SPAG1 gene (PMID 20938992)
- [the compound deficiency co-treated with Choline deficiency co-treated with Folic Acid deficiency] results in increased methylation of SPAG4 gene (PMID 20938992)
- [the compound deficiency co-treated with Choline deficiency co-treated with Folic Acid deficiency] results in decreased methylation of SPAG9 gene (PMID 20938992)
- [the compound deficiency co-treated with Choline deficiency co-treated with Folic Acid deficiency] results in increased expression of SPARC mRNA (PMID 20938992)
- [the compound deficiency co-treated with Choline deficiency co-treated with Folic Acid deficiency] results in increased expression of SPARCL1 mRNA (PMID 20938992)
- [the compound deficiency co-treated with Choline deficiency co-treated with Folic Acid deficiency] results in increased expression of SPATA6 mRNA (PMID 20938992)
- [the compound deficiency co-treated with Choline deficiency co-treated with Folic Acid deficiency] results in increased expression of SPDL1 mRNA (PMID 20938992)
- [the compound deficiency co-treated with Choline deficiency co-treated with Folic Acid deficiency] results in increased expression of SPEG mRNA (PMID 20938992)
- [the compound deficiency co-treated with Choline deficiency co-treated with Folic Acid deficiency] results in increased methylation of SPEG gene (PMID 20938992)
- [the compound deficiency co-treated with Choline deficiency co-treated with Folic Acid deficiency] results in decreased methylation of SPEN gene (PMID 20938992)
- [the compound deficiency co-treated with Choline deficiency co-treated with Folic Acid deficiency] results in increased expression of SPG21 mRNA (PMID 20938992)
- [the compound deficiency co-treated with Choline deficiency co-treated with Folic Acid deficiency] results in increased methylation of SPG21 gene (PMID 20938992)
- [the compound deficiency co-treated with Choline deficiency co-treated with Folic Acid deficiency] results in increased expression of SPHK1 mRNA (PMID 20938992)
- [the compound deficiency co-treated with Choline deficiency co-treated with Folic Acid deficiency] results in decreased methylation of SPHK2 gene (PMID 20938992)
- [the compound deficiency co-treated with Choline deficiency co-treated with Folic Acid deficiency] results in increased expression of SPI1 mRNA (PMID 20938992)
- [the compound deficiency co-treated with Choline deficiency co-treated with Folic Acid deficiency] results in increased expression of SPIC mRNA (PMID 20938992)
- [the compound deficiency co-treated with Choline deficiency co-treated with Folic Acid deficiency] results in increased expression of SPIN2C mRNA (PMID 20938992)
- [the compound deficiency co-treated with Choline deficiency co-treated with Folic Acid deficiency] results in increased expression of SPINK5 mRNA (PMID 20938992)
- [the compound deficiency co-treated with Choline deficiency co-treated with Folic Acid deficiency] results in increased expression of SPINT1 mRNA (PMID 20938992)
- [the compound deficiency co-treated with Choline deficiency co-treated with Folic Acid deficiency] results in increased methylation of SPINT1 gene (PMID 20938992)
- [the compound deficiency co-treated with Choline deficiency co-treated with Folic Acid deficiency] results in increased expression of SPIRE1 mRNA (PMID 20938992)
- [the compound deficiency co-treated with Choline deficiency co-treated with Folic Acid deficiency] results in increased expression of SPIRE2 mRNA (PMID 20938992)
- [the compound deficiency co-treated with Choline deficiency co-treated with Folic Acid deficiency] results in increased methylation of SPIRE2 gene (PMID 20938992)
- [the compound deficiency co-treated with Choline deficiency co-treated with Folic Acid deficiency] results in decreased methylation of SPOCK1 gene (PMID 20938992)
- [the compound deficiency co-treated with Choline deficiency co-treated with Folic Acid deficiency] results in decreased methylation of and results in increased expression of SPON1 (PMID 20938992)
- [the compound deficiency co-treated with Choline deficiency co-treated with Folic Acid deficiency] results in decreased methylation of SPON1 gene (PMID 20938992)
- [the compound deficiency co-treated with Choline deficiency co-treated with Folic Acid deficiency] results in increased expression of SPON1 mRNA (PMID 20938992)
- [the compound deficiency co-treated with Choline deficiency co-treated with Folic Acid deficiency] results in increased expression of SPP1 mRNA (PMID 20938992)
- [the compound deficiency co-treated with Choline deficiency] results in increased expression of SPP1 mRNA (PMID 25712622)
- Quercetin inhibits the reaction [[the compound deficiency co-treated with Choline deficiency] results in increased expression of SPP1 mRNA] (PMID 25712622)
- [the compound deficiency co-treated with Choline deficiency co-treated with Folic Acid deficiency] results in decreased methylation of SPR gene (PMID 20938992)
- [the compound deficiency co-treated with Choline deficiency co-treated with Folic Acid deficiency] results in decreased methylation of SPRED1 gene (PMID 20938992)
- [the compound deficiency co-treated with Choline deficiency co-treated with Folic Acid deficiency] results in decreased methylation of SPRED2 gene (PMID 20938992)
- [the compound deficiency co-treated with Choline deficiency co-treated with Folic Acid deficiency] results in increased expression of SPRR1A mRNA (PMID 20938992)
- [the compound deficiency co-treated with Choline deficiency co-treated with Folic Acid deficiency] results in increased expression of SPSB1 mRNA (PMID 20938992)
- [the compound deficiency co-treated with Choline deficiency co-treated with Folic Acid deficiency] results in increased methylation of SPSB4 gene (PMID 20938992)
- [the compound deficiency co-treated with Choline deficiency co-treated with Folic Acid deficiency] results in increased expression of SPTBN1 mRNA (PMID 20938992)
- [the compound deficiency co-treated with Choline deficiency co-treated with Folic Acid deficiency] results in increased methylation of SPTBN2 gene (PMID 20938992)
- [the compound deficiency co-treated with Choline deficiency co-treated with Folic Acid deficiency] results in increased expression of SPTLC2 mRNA (PMID 20938992)
- [the compound deficiency co-treated with Choline deficiency co-treated with Folic Acid deficiency] results in increased expression of SRC mRNA (PMID 20938992)
- [the compound deficiency co-treated with Choline deficiency co-treated with Folic Acid deficiency] results in increased methylation of SRCIN1 gene (PMID 20938992)
- [Choline deficiency co-treated with Folic Acid deficiency co-treated with the compound deficiency] results in decreased expression of SRD5A1 mRNA (PMID 29127188)
- [the compound deficiency co-treated with Choline deficiency co-treated with Folic Acid deficiency] results in decreased methylation of SRD5A1 gene (PMID 20938992)
- [the compound deficiency co-treated with Choline deficiency co-treated with Folic Acid deficiency] results in decreased methylation of SRD5A3 gene (PMID 20938992)
- 5-(3-methoxy-5-(4-methoxystyryl)phenoxy)-2,2-dimethylpentanoic acid analog inhibits the reaction [[the compound deficiency co-treated with Choline deficiency] results in increased expression of SREBF1 mRNA] (PMID 30745416)
- 5-(3-methoxy-5-(4-methoxystyryl)phenoxy)-2,2-dimethylpentanoic acid analog inhibits the reaction [[the compound deficiency co-treated with Choline deficiency] results in increased expression of SREBF1 protein] (PMID 30745416)
- alisol A 24-acetate inhibits the reaction [[the compound deficiency co-treated with Choline deficiency] results in increased expression of SREBF1 protein] (PMID 27773935)
- Chenodeoxycholic Acid inhibits the reaction [[the compound deficiency co-treated with Choline deficiency] results in increased expression of SREBF1 protein] (PMID 27773935)
- Fenofibrate inhibits the reaction [[the compound deficiency co-treated with Choline deficiency] results in increased expression of SREBF1 mRNA] (PMID 19593819)
- [the compound deficiency co-treated with Choline deficiency] results in increased expression of SREBF1 mRNA (PMID 19593819, 28973532, 30745416)
- [the compound deficiency co-treated with Choline deficiency] results in increased expression of SREBF1 protein (PMID 27773935, 30745416)
- pirinixic acid inhibits the reaction [[the compound deficiency co-treated with Choline deficiency] results in increased expression of SREBF1 mRNA] (PMID 19593819)
- pregna-4,17-diene-3,16-dione inhibits the reaction [alisol A 24-acetate inhibits the reaction [[the compound deficiency co-treated with Choline deficiency] results in increased expression of SREBF1 protein]] (PMID 27773935)
- [the compound deficiency co-treated with Choline deficiency co-treated with Folic Acid deficiency] results in decreased methylation of SRM gene (PMID 20938992)
- [the compound deficiency co-treated with Choline deficiency co-treated with Folic Acid deficiency] results in increased methylation of SRPK1 gene (PMID 20938992)
- [the compound deficiency co-treated with Choline deficiency co-treated with Folic Acid deficiency] results in increased expression of SRPX mRNA (PMID 20938992)
- [the compound deficiency co-treated with Choline deficiency co-treated with Folic Acid deficiency] results in decreased expression of SRR mRNA (PMID 20938992)
- [the compound deficiency co-treated with Choline deficiency co-treated with Folic Acid deficiency] results in decreased methylation of SRRM2 gene (PMID 20938992)
- [the compound deficiency co-treated with Choline deficiency co-treated with Folic Acid deficiency] results in increased methylation of SRSF1 gene (PMID 20938992)
- [the compound deficiency co-treated with Choline deficiency co-treated with Folic Acid deficiency] results in increased methylation of SRSF11 gene (PMID 20938992)
- [the compound deficiency co-treated with Choline deficiency co-treated with Folic Acid deficiency] results in increased expression of SRXN1 mRNA (PMID 20938992)
- [the compound deficiency co-treated with Choline deficiency co-treated with Folic Acid deficiency] results in decreased methylation of SS18L1 gene (PMID 20938992)
- [the compound deficiency co-treated with Choline deficiency co-treated with Folic Acid deficiency] results in decreased expression of SSBP3 mRNA (PMID 20938992)
- [the compound deficiency co-treated with Choline deficiency co-treated with Folic Acid deficiency] results in decreased methylation of and results in increased expression of SSBP4 (PMID 20938992)
- [the compound deficiency co-treated with Choline deficiency co-treated with Folic Acid deficiency] results in decreased methylation of SSBP4 gene (PMID 20938992)
- [the compound deficiency co-treated with Choline deficiency co-treated with Folic Acid deficiency] results in increased expression of SSBP4 mRNA (PMID 20938992)
- [the compound deficiency co-treated with Choline deficiency co-treated with Folic Acid deficiency] results in decreased methylation of SSH2 gene (PMID 20938992)
- [the compound deficiency co-treated with Choline deficiency co-treated with Folic Acid deficiency] results in decreased expression of SSPO mRNA (PMID 20938992)
- [the compound deficiency co-treated with Choline deficiency co-treated with Folic Acid deficiency] results in decreased methylation of SSR2 gene (PMID 20938992)
- [the compound deficiency co-treated with Choline deficiency co-treated with Folic Acid deficiency] results in decreased methylation of SSRP1 gene (PMID 20938992)
- [the compound deficiency co-treated with Choline deficiency co-treated with Folic Acid deficiency] results in increased expression of ST14 mRNA (PMID 20938992)
- [the compound deficiency co-treated with Choline deficiency co-treated with Folic Acid deficiency] results in increased expression of ST3GAL2 mRNA (PMID 20938992)
- [the compound deficiency co-treated with Choline deficiency co-treated with Folic Acid deficiency] results in decreased methylation of ST6GAL1 gene (PMID 20938992)
- [the compound deficiency co-treated with Choline deficiency co-treated with Folic Acid deficiency] results in increased expression of ST6GALNAC2 mRNA (PMID 20938992)
- [the compound deficiency co-treated with Choline deficiency co-treated with Folic Acid deficiency] results in increased expression of ST6GALNAC4 mRNA (PMID 20938992)
- [the compound deficiency co-treated with Choline deficiency co-treated with Folic Acid deficiency] results in decreased methylation of ST8SIA2 gene (PMID 20938992)
- [the compound deficiency co-treated with Choline deficiency co-treated with Folic Acid deficiency] results in increased expression of ST8SIA4 mRNA (PMID 20938992)
- [the compound deficiency co-treated with Choline deficiency co-treated with Folic Acid deficiency] results in decreased methylation of ST8SIA6 gene (PMID 20938992)
- [the compound deficiency co-treated with Choline deficiency co-treated with Folic Acid deficiency] results in decreased methylation of and results in increased expression of STAC2 (PMID 20938992)
- [the compound deficiency co-treated with Choline deficiency co-treated with Folic Acid deficiency] results in increased expression of STAC2 mRNA (PMID 20938992)
- [the compound deficiency co-treated with Choline deficiency co-treated with Folic Acid deficiency] results in increased methylation of STAC2 gene (PMID 20938992)
- [the compound deficiency co-treated with Choline deficiency co-treated with Folic Acid deficiency] results in increased expression of STAMBPL1 mRNA (PMID 20938992)
- [the compound deficiency co-treated with Choline deficiency co-treated with Folic Acid deficiency] results in decreased expression of STARD13 mRNA (PMID 20938992)
- [the compound deficiency co-treated with Choline deficiency co-treated with Folic Acid deficiency] results in decreased expression of STARD4 mRNA (PMID 20938992)
- [the compound deficiency co-treated with Choline deficiency co-treated with Folic Acid deficiency] results in increased expression of STARD6 mRNA (PMID 20938992)
- [the compound deficiency co-treated with Choline deficiency co-treated with Folic Acid deficiency] results in decreased methylation of STAT1 gene (PMID 20938992)
- [the compound deficiency co-treated with Choline deficiency co-treated with Folic Acid deficiency] results in increased expression of STAT4 mRNA (PMID 20938992)
- [the compound deficiency co-treated with Choline deficiency co-treated with Folic Acid deficiency] results in decreased expression of STAU2 mRNA (PMID 20938992)
- [the compound deficiency co-treated with Choline deficiency co-treated with Folic Acid deficiency] results in decreased methylation of and results in increased expression of STC2 (PMID 20938992)
- [the compound deficiency co-treated with Choline deficiency co-treated with Folic Acid deficiency] results in decreased methylation of STC2 gene (PMID 20938992)
- [the compound deficiency co-treated with Choline deficiency co-treated with Folic Acid deficiency] results in increased expression of STC2 mRNA (PMID 20938992)
- [the compound deficiency co-treated with Choline deficiency co-treated with Folic Acid deficiency] results in increased expression of STEAP1 mRNA (PMID 20938992)
- [the compound deficiency co-treated with Choline deficiency co-treated with Folic Acid deficiency] results in increased expression of STFA2L1 mRNA (PMID 20938992)
- [the compound deficiency co-treated with Choline deficiency co-treated with Folic Acid deficiency] results in decreased methylation of STK10 gene (PMID 20938992)
- [the compound deficiency co-treated with Choline deficiency co-treated with Folic Acid deficiency] results in decreased methylation of STK11 gene (PMID 20938992)
- [the compound deficiency co-treated with Choline deficiency co-treated with Folic Acid deficiency] results in decreased methylation of and results in increased expression of STK11IP (PMID 20938992)
- [the compound deficiency co-treated with Choline deficiency co-treated with Folic Acid deficiency] results in decreased methylation of STK11IP gene (PMID 20938992)
- [the compound deficiency co-treated with Choline deficiency co-treated with Folic Acid deficiency] results in decreased expression of STK16 mRNA (PMID 20938992)
- [the compound deficiency co-treated with Choline deficiency co-treated with Folic Acid deficiency] results in increased methylation of STK25 gene (PMID 20938992)
- [the compound deficiency co-treated with Choline deficiency co-treated with Folic Acid deficiency] results in decreased methylation of STK38L gene (PMID 20938992)
- [the compound deficiency co-treated with Choline deficiency co-treated with Folic Acid deficiency] results in decreased methylation of STK39 gene (PMID 20938992)
- [the compound deficiency co-treated with Choline deficiency co-treated with Folic Acid deficiency] results in decreased expression of STON2 mRNA (PMID 20938992)
- [the compound deficiency co-treated with Choline deficiency co-treated with Folic Acid deficiency] results in decreased expression of STOX2 mRNA (PMID 20938992)
- [the compound deficiency co-treated with Choline deficiency co-treated with Folic Acid deficiency] results in decreased methylation of STOX2 gene (PMID 20938992)
- [the compound deficiency co-treated with Choline deficiency co-treated with Folic Acid deficiency] results in decreased expression of STRA6 mRNA (PMID 20938992)
- [the compound deficiency co-treated with Choline deficiency co-treated with Folic Acid deficiency] results in decreased expression of STRADB mRNA (PMID 20938992)
- [the compound deficiency co-treated with Choline deficiency co-treated with Folic Acid deficiency] results in decreased methylation of STRADB gene (PMID 20938992)
- [the compound deficiency co-treated with Choline deficiency co-treated with Folic Acid deficiency] results in increased methylation of STT3B gene (PMID 20938992)
- [the compound deficiency co-treated with Choline deficiency co-treated with Folic Acid deficiency] results in increased expression of STX3 mRNA (PMID 20938992)
- [the compound deficiency co-treated with Choline deficiency co-treated with Folic Acid deficiency] results in decreased methylation of STX4A gene (PMID 20938992)
- [the compound deficiency co-treated with Choline deficiency co-treated with Folic Acid deficiency] results in decreased methylation of STXBP5 gene (PMID 20938992)
- [the compound deficiency co-treated with Choline deficiency co-treated with Folic Acid deficiency] results in decreased methylation of STYXL1 gene (PMID 20938992)
- [the compound deficiency co-treated with Choline deficiency co-treated with Folic Acid deficiency] results in decreased expression of SUCLG2 mRNA (PMID 20938992)
- [the compound co-treated with Choline co-treated with Folic Acid co-treated with Betaine co-treated with Vitamin B 12 co-treated with Zinc co-treated with Phenobarbital] results in increased expression of SULT1E1 mRNA (PMID 33549593)
- [the compound deficiency co-treated with Choline deficiency co-treated with Folic Acid deficiency] results in increased expression of SULT2A2 mRNA (PMID 20938992)
- [the compound deficiency co-treated with Choline deficiency co-treated with Folic Acid deficiency] results in increased expression of SULT2B1 mRNA (PMID 20938992)
- [the compound deficiency co-treated with Choline deficiency co-treated with Folic Acid deficiency] results in increased methylation of SULT4A1 gene (PMID 20938992)
- [the compound deficiency co-treated with Choline deficiency co-treated with Folic Acid deficiency] results in increased methylation of SUMF1 gene (PMID 20938992)
- [the compound deficiency co-treated with Choline deficiency co-treated with Folic Acid deficiency] results in increased methylation of SUPT3H gene (PMID 20938992)
- [the compound deficiency co-treated with Choline deficiency co-treated with Folic Acid deficiency] results in decreased methylation of SURF1 gene (PMID 20938992)
- [the compound deficiency co-treated with Choline deficiency co-treated with Folic Acid deficiency] results in increased methylation of SURF2 gene (PMID 20938992)
- [the compound deficiency co-treated with Choline deficiency co-treated with Folic Acid deficiency] results in increased expression of SUSD2 mRNA (PMID 20938992)
- [the compound deficiency co-treated with Choline deficiency co-treated with Folic Acid deficiency] results in increased expression of SUSD3 mRNA (PMID 20938992)
- [the compound deficiency co-treated with Choline deficiency co-treated with Folic Acid deficiency] results in increased expression of SUV39H2 mRNA (PMID 20938992)

Compound: Methionine (MeSH D008715)
